EC 2.3.1.20: diacylglycerol O-acyltransferase (BRENDA) (part 3 of 10)
Reaction: acyl-CoA + 1,2-diacyl-sn-glycerol = CoA + triacylglycerol

Ramli, U.S.; Salas, J.J.; Quant, P.A.; Harwood, J.L. Metabolic control analysis reveals an important role for diacylglycerol acyltransferase in olive but not in oil palm lipid accumulation (2005), FEBS J., 272, 5764-5770.
Organisms: Elaeis guineensis, Olea europaea
Natural substrates and products: increased lipid synthesis has variable effects on diacylglycerol accumulation, overview, regulation of lipid biosynthesis in cultures tissues, changes in the endogenous activity of DAGAT is unlikely to affect oil accumulation in oil palm crops, overview [Elaeis guineensis, Olea europaea]
Metals and ions: Mg2+ [Elaeis guineensis, Olea europaea]
Inhibitors (-): 2-Bromooctanoate (specific inhibition) [Elaeis guineensis, Olea europaea]
KM: the flux control coefficient is 0.12 in oil palm [Elaeis guineensis]; the flux control coefficient is 0.74 in olive [Olea europaea]
Localisation: microsome [Elaeis guineensis, Olea europaea]
Source tissue: callus [Elaeis guineensis, Olea europaea]; tissue culture [Elaeis guineensis, Olea europaea]
pH optimum: 7.2 (assay at) [Elaeis guineensis, Olea europaea]
Temperature optimum: 30 °C (low activity at 20°C) [Elaeis guineensis, Olea europaea]
Purification: native enzyme from tissue culture partially by microsome preparation [Elaeis guineensis, Olea europaea]
Names used: DAG acyltransferase [Elaeis guineensis, Olea europaea]; DAGAT [Elaeis guineensis, Olea europaea]; diacylglycerol acyltransferase [Elaeis guineensis, Olea europaea]

Lee, S.W.; Rho, M.C.; Park, H.R.; Choi, J.H.; Kang, J.Y.; Lee, J.W.; Kim, K.; Lee, H.S.; Kim, Y.K. Inhibition of diacylglycerol acyltransferase by alkamides isolated from the fruits of Piper longum and Piper nigrum (2006), J. Agric. Food Chem., 54, 9759-9763.
Organisms: Rattus norvegicus
Protein: male sprague-dawley rats
Metals and ions: Mg2+
Inhibitors (-): (2E)-1-[2,4-dihydroxy-6-methoxy-3-[(2R)-5-methyl-2-(1-methylethenyl)hex-4-en-1-yl]phenyl]-3-(2,4-dihydroxyphenyl)prop-2-en-1-one (IC50: 0.0098 mM); (2E,4Z,8E)-N-[9-(3,4-methylenedioxyphenyl)-2,4,8-nonatrienoyl]piperidine (IC50: 0.0298 mM, isolated from the extracts of fruits of Piper longum and Piper nigrum); dehydropipernonaline (noncompetitive inhibition, IC50: 0.0212 mM, isolated from the extracts of fruits of Piper longum and Piper nigrum); inhibition mechanism, the inhibitory activity of Piper fruits is influenced by the presence of the piperidine group rather than by isobutyl group, overview; oleoyl-CoA (substrate inhibition); pipernonaline (IC50: 0.0372 mM, isolated from the extracts of fruits of Piper longum and Piper nigrum); piperrolein B (IC50: 0.0201 mM, isolated from the extracts of fruits of Piper longum and Piper nigrum); retrofractamide C (IC50: 0.9 mM, above, isolated from the extracts of fruits of Piper longum and Piper nigrum)
Ki: inhibition kinetics; 0.0054 mM for oleoyl-CoA (pH 8.0, 25°C)
IC50: 0.0098 mM for (2E)-1-[2,4-dihydroxy-6-methoxy-3-[(2R)-5-methyl-2-(1-methylethenyl)hex-4-en-1-yl]phenyl]-3-(2,4-dihydroxyphenyl)prop-2-en-1-one (IC50: 0.0098 mM); 0.0201 mM for piperrolein B (IC50: 0.0201 mM, isolated from the extracts of fruits of Piper longum and Piper nigrum); 0.0212 mM for dehydropipernonaline (noncompetitive inhibition, IC50: 0.0212 mM, isolated from the extracts of fruits of Piper longum and Piper nigrum); 0.0298 mM for (2E,4Z,8E)-N-[9-(3,4-methylenedioxyphenyl)-2,4,8-nonatrienoyl]piperidine (IC50: 0.0298 mM, isolated from the extracts of fruits of Piper longum and Piper nigrum); 0.0372 mM for pipernonaline (IC50: 0.0372 mM, isolated from the extracts of fruits of Piper longum and Piper nigrum); 0.9 mM for retrofractamide C (IC50: 0.9 mM, above, isolated from the extracts of fruits of Piper longum and Piper nigrum)
KM: 0.0046 mM for oleoyl-CoA (pH 8.0, 25°C)
Localisation: microsome
Source tissue: liver
pH optimum: 8 (assay at)
Temperature optimum: 25 °C (assay at)
Names used: DGAT

Turkish, A.R.; Henneberry, A.L.; Cromley, D.; Padamsee, M.; Oelkers, P.; Bazzi, H.; Christiano, A.M.; Billheimer, J.T.; Sturley, S.L. Identification of two novel human acyl-CoA wax alcohol acyltransferases: members of the diacylglycerol acyltransferase 2 (DGAT2) gene superfamily (2005), J. Biol. Chem., 280, 14755-14764.
Organisms: Homo sapiens
Protein: DGAT2L6 (Q6ZPD8), DGAT2 (Q96PD7) (DGAT2L6 (Q6ZPD8): gene DC3; X-linked gene DC3; DGAT2 (Q96PD7): gene DGAT2; gene DGAT2)
Substrates and products: 1,2-dioleoylglycerol + oleoyl-CoA -> triolein + CoA
Metals and ions: Mg2+
Source tissue: skin (predominant expression of DC3)
pH optimum: 7.5 (assay at)
Temperature optimum: 37 °C (assay at)
Cloning: gene DC3, location of DC3 on the X chromosome at Xq13.1, DNA and amino acid sequence determination and analysis, expression analysis, expression in Saccharomyces cerevisiae; gene DGAT2, localization of DGAT2 at 11q13.5, DNA and amino acid sequence determination and analysis, expression analysis, expression in Saccharomyces cerevisiae
Names used: acyl-CoA:diacylglycerol acyltransferase; DC3; DGAT2; cf. EC 2.3.1.75, the enzyme belongs to the acyl-CoA:diacylglycerol acyltransferase, DGAT, 2 gene superfamily

Stone, S.J.; Levin, M.C.; Farese, R.V. Membrane topology and identification of key functional amino acid residues of murine acyl-CoA:diacylglycerol acyltransferase-2 (2006), J. Biol. Chem., 281, 40273-40282.
Organisms: Mus musculus
Reaction and mechanism: acyl-CoA + 1,2-diacyl-sn-glycerol = CoA + triacylglycerol (the conserved sequence 161HPHG164 is important for activity)
Natural substrates and products: sn-1,2-diacylglycerol + acyl-CoA -> triacylglycerol + CoA (the final step in triacylglycerol synthesis is catalyzed by the acyl-CoA:diacylglycerol acyltransferase enzymes, DGAT1 and DGAT2)
Substrates and products: sn-1,2-diacylglycerol + acyl-CoA -> triacylglycerol + CoA (the enzyme contains a neutral lipid binding sequence 80FLVLGVAC87 residing in the first transmembrane domain)
Localisation: membrane (DGAT2 is an integral membrane protein with both the N and C terminus oriented toward the cytosol, the loop between the two transmembrane domains of DGAT2is not exposed to the cytosol)
Variants: C87S (site-directed mutagenesis, the mutant shows unaltered activity compared to the wild-type enzyme); H161A (site-directed mutagenesis, the mutant shows about 50% reduced activity compared to the wild-type enzyme); H161A/P162G/H163A (site-directed mutagenesis, the mutant shows over 80% reduced activity compared to the wild-type enzyme); H163A (site-directed mutagenesis, the mutant shows over 80% reduced activity compared to the wild-type enzyme); P162G (site-directed mutagenesis, the mutant shows about 40% reduced activity compared to the wild-type enzyme)
pH optimum: 7.4 (assay at)
Cloning: gene DGAT2, expression of FLAG-tagged wild-type and mutant enzyme in COS-7 cells
Names used: acyl-CoA:diacylglycerol acyltransferase-2

Yen, C.L.; Monetti, M.; Burri, B.J.; Farese, R.V. The triacylglycerol synthesis enzyme DGAT1 also catalyzes the synthesis of diacylglycerols, waxes, and retinyl esters (2005), J. Lipid Res., 46, 1502-1511.
Organisms: Mus musculus
Protein: Dgat2 (Q9DCV3), Dgat1 (Q9Z2A7) (Dgat2 (Q9DCV3): DGAT2; Dgat1 (Q9Z2A7): DGAT1)
Natural substrates and products: 1,2-dioleoylglycerol + palmitoyl-CoA -> 1,2-dioleoyl-3-palmitoylglycerol + CoA
Substrates and products: DGAT1 is also catalyzing the reactions of the monoacylglycerol transferase, EC 2.3.1.22, of the wax synthase, EC 2.3.1.75, and of the acyl-CoA:retinol acyltransferase, EC 2.3.1.76, overview; DGAT1 is catalyzing the reactions of the monoacylglycerol transferase, EC 2.3.1.22, of the diacylglycerol transferase, EC 2.3.1.20, of the wax synthase, EC 2.3.1.75, and of the acyl-CoA:retinol acyltransferase, EC 2.3.1.76, overview
Specific activity: recombinant enzyme in Sf9 cell membrane and in COS-7 cell membranes, multifunctional enzyme
Source tissue: liver; expression analysis
Variants: DGAT2 overexpression also increases wax monoester synthase activity in intact cells; the wax diester synthase activity of DGAT1 helps to explain the deficiency of type II wax diesters in the fur lipids of Dgat-/- mice, DGAT1 deficiency also perturbs retinol metabolism in the livers of Dgat-/- mice, hepatic levels of unesterified retinol are increased in Dgat-/- mice challenged with high-retinol diets
Cloning: DGAT1, functional expression of the FLAG-tagged enzyme in membranes of Spodoptera frugiperda Sf9 cells and in COS-7 cells, expression analysis; DGAT2, functional expression of the FLAG-tagged enzyme in Spodoptera frugiperda Sf9 cells, expression analysis
Names used: DGAT

Millar, J.S.; Stone, S.J.; Tietge, U.J.; Tow, B.; Billheimer, J.T.; Wong, J.S.; Hamilton, R.L.; Farese, R.V.; Rader, D.J. Short-term overexpression of DGAT1 or DGAT2 increases hepatic triglyceride but not VLDL triglyceride or apoB production (2006), J. Lipid Res., 47, 2297-2305.
Organisms: Mus musculus
Protein: Dgat2 (Q9DCV3), Dgat1 (Q9Z2A7) (Dgat2 (Q9DCV3): gene DGAT2; gene DGAT2; Dgat1 (Q9Z2A7): gene DGAT1; gene DGAT1)
Natural substrates and products: increasing the cytoplasmic triglyceride pool in hepatocytes does not directly influence VLDL triglyceride or apoB production, overview
Specific activity: plasma and liver lipid levels of wild-type mice compared to recombinant DGAT1 overexpressing mice; plasma and liver lipid levels of wild-type mice compared to recombinant DGAT2 overexpressing mice
Localisation: membrane
Source tissue: liver
Variants: short-term overexpression of DGAT1 increases hepatic triglyceride but not VLDL triglyceride or apoB production, overview; short-term overexpression of DGAT2 increases hepatic triglyceride but not VLDL triglyceride or apoB production, overview
Subunits: x * 45000, recombinant DGAT2, SDS-PAGE; x * 47000, recombinant DGAT1, SDS-PAGE
Molecular weight: 45000 Da (x * 45000, recombinant DGAT2, SDS-PAGE); 47000 Da (x * 47000, recombinant DGAT1, SDS-PAGE)
Cloning: short-term hepatic overexpression of DGAT1 in mice using adenoviral vectors results in 2.0fold increases in the triglyceride content of liver, the increase in hepatic triglyceride content has no effect on the production rate of VLDL triglyceride or apoB; short-term hepatic overexpression of DGAT2 in mice using adenoviral vectors results in 2.4fold increases in the triglyceride content of liver, the increase in hepatic triglyceride content has no effect on the production rate of VLDL triglyceride or apoB

Soerensen, B.M.; Furukawa-Stoffer, T.L.; Marshall, K.S.; Page, E.K.; Mir, Z.; Forster, R.J.; Weselake, R.J. Storage lipid accumulation and acyltransferase action in developing flaxseed (2005), Lipids, 40, 1043-1049.
Organisms: Linum usitatissimum
Protein: cvs. AC Emerson and Vimy
Natural substrates and products: 1,2-diacylglycerol + acyl-CoA -> triacylglycerol + CoA
Substrates and products: acyl-CoA specificity, overview; oleoyl-CoA + 1,2-dioleoyl-sn-glycerol -> CoA + triolein
Metals and ions: Mg2+
Specific activity: lipid content and fatty acid composition of triacylglycerols during seed development, overview
Localisation: microsome
Source tissue: embryo; seed (developmenting, maximal activity at 8-14 days after flowering during rapid lipid accumulation, overview)
pH optimum: 7.4 (assay at)
Temperature optimum: 30 °C (assay at)
Purification: native enzyme partially by microsome preparation
Names used: DGAT; diacylglycerol acyltransferase

Lung, S.C.; Weselake, R.J. Diacylglycerol acyltransferase: a key mediator of plant triacylglycerol synthesis (2006), Lipids, 41, 1073-1088.
Organisms: Acinetobacter calcoaceticus, Arachis hypogaea, Carthamus tinctorius, Cuphea sp., Glycine max, Olea europaea, Rattus norvegicus, Spinacia oleracea, Umbelopsis ramanniana, Zea mays, Arabidopsis thaliana, Brassica napus, Mus musculus, Nicotiana tabacum, Ricinus communis
Protein: DGAT1 (Q9SLD2) [Arabidopsis thaliana]; DGAT1 (Q9XGR5), DGAT2 (Q9XGV4) (DGAT1 (Q9XGR5): DGAT1; DGAT2 (Q9XGV4): DGAT2) [Brassica napus]; Dgat1 (Q9Z2A7) (Dgat1 (Q9Z2A7): DGAT1) [Mus musculus]; DAGAT (Q9SEG9) [Nicotiana tabacum]; DGAT (Q67C39) [Ricinus communis]
Natural substrates and products: 1,2-diacylglycerol + acyl-CoA -> triacylglycerol + CoA [Rattus norvegicus, Spinacia oleracea, Zea mays, Glycine max, Acinetobacter calcoaceticus, Arachis hypogaea, Carthamus tinctorius, Umbelopsis ramanniana, Olea europaea, Ricinus communis, Mus musculus, Cuphea sp., Nicotiana tabacum]; 1,2-diacylglycerol + acyl-CoA -> triacylglycerol + CoA (DGAT catalyzes the transfer of an acyl moiety between two DAG molecules to form triacylglycerol and monoacylglycerol) [Brassica napus]; 1,2-diacylglycerol + acyl-CoA -> triacylglycerol + CoA (role in leaf metabolism, overview) [Arabidopsis thaliana]
Substrates and products: 1,2-diacylglycerol + acyl-CoA -> triacylglycerol + CoA [Brassica napus, Arabidopsis thaliana]; 1,2-diacylglycerol + acyl-CoA -> triacylglycerol + CoA (acyl-CoA specificity, no acylation activity with phosphoatidylcholine or oleic acid, overview) [Umbelopsis ramanniana]; 1,2-diacylglycerol + acyl-CoA -> triacylglycerol + CoA (acyl-CoA specificity, overview) [Spinacia oleracea, Zea mays, Glycine max, Olea europaea, Mus musculus]; 1,2-diacylglycerol + acyl-CoA -> triacylglycerol + CoA (microsomal DGAT from castor bean exhibited high activity toward diacylglycerols containing unusual fatty acids, e.g. ricinoleic acids, at both sn-1 and sn-2 positions, acyl-CoA specificity, overview) [Ricinus communis]; 1,2-diacylglycerol + acyl-CoA -> triacylglycerol + CoA (microsomal DGAT from Cuphea exhibits high activity toward diacylglycerols containing unusual fatty acids, e.g. lauric acids, at both sn-1 and sn-2 positions, acyl-CoA specificity, overview) [Cuphea sp.]; 1,2-diacylglycerol + erucoyl-CoA -> 1,2-diacyl-3-erucoylglycerol + CoA [Brassica napus]; 1,2-diacylglycerol + oleoyl-CoA -> 1,2-diacyl-3-oleoylglycerol + CoA [Brassica napus]; 1,2-diacylglycerol + palmitoyl-CoA -> 1,2-diacyl-3-palmitoylglycerol + CoA [Brassica napus]; 1,2-diacylglycerol + stearoyl-CoA -> 1,2-diacyl-3-stearoylglycerol + CoA [Brassica napus]; 1-palmitoyl-2-oleoyl glycerol + acyl-CoA -> 1-palmitoyl-2-oleoyl-3-acylglycerol + CoA [Mus musculus, Rattus norvegicus, Spinacia oleracea, Zea mays, Glycine max, Arabidopsis thaliana, Ricinus communis, Carthamus tinctorius, Umbelopsis ramanniana, Olea europaea, Cuphea sp.]; 1-palmitoyl-2-oleoylglycerol + acyl-CoA -> 1-palmitoyl-2-oleoyl-3-acylglycerol + CoA [Brassica napus]; 2,3-diacylglycerol + acyl-CoA -> triacylglycerol + CoA [Rattus norvegicus, Carthamus tinctorius]; diolein + acyl-CoA -> ? [Mus musculus, Rattus norvegicus, Spinacia oleracea, Zea mays, Glycine max, Arabidopsis thaliana, Brassica napus, Ricinus communis, Carthamus tinctorius, Umbelopsis ramanniana, Olea europaea, Cuphea sp.]; dipalmitin + acyl-CoA -> ? [Mus musculus, Rattus norvegicus, Spinacia oleracea, Zea mays, Glycine max, Arabidopsis thaliana, Brassica napus, Ricinus communis, Carthamus tinctorius, Umbelopsis ramanniana, Olea europaea, Cuphea sp.]; acyl-CoA specificity, overview [Brassica napus, Arabidopsis thaliana]; DGAT is also catalyzing the reactions of the monoacylglycerol transferase, EC 2.3.1.22 [Umbelopsis ramanniana]; DGAT is catalyzing the reactions of the monoacylglycerol transferase, EC 2.3.1.22, of the diacylglycerol transferase, EC 2.3.1.20, of the wax synthase, EC 2.3.1.75, and of the acyl-CoA:retinol acyltransferase, EC 2.3.1.76, overview [Mus musculus]; no activity with sn-1,3-diacylglycerols, acyl-CoA specificity, overview [Rattus norvegicus]; no activity with sn-1,3-diacylglycerols, water-soluble diacylglycerols, including rac-1,2-diacetylglycerol and rac-1,2-dibutyrylglycerol, are poor substrates of DGAT from safflower seeds, acyl-CoA specificity, overview [Carthamus tinctorius]
Metals and ions: Mg2+ [Rattus norvegicus, Zea mays, Carthamus tinctorius, Arabidopsis thaliana]
Activators (+): ATP [Brassica napus]; bovine serum albumin (5fold at 3-4 mg/ml) [Brassica napus]; CoA [Brassica napus]; effectivity of detergents used in in vitro assays, overview [Spinacia oleracea, Zea mays, Glycine max, Umbelopsis ramanniana, Ricinus communis, Mus musculus, Brassica napus, Cuphea sp., Arabidopsis thaliana]
Inhibitors (-): 2-Bromooctanoate [Brassica napus]; bovine serum albumin (strong inhibition) [Carthamus tinctorius]; Ca2+ [Carthamus tinctorius]; Hg2+ [Carthamus tinctorius]; Iodide [Brassica napus]; Mg2+ [Carthamus tinctorius]; niacin [Arabidopsis thaliana]; Soybean trypsin inhibitor [Brassica napus]; tannin [Brassica napus]; Zn2+ [Arabidopsis thaliana]
Localisation: chloroplast (thylakoid and envelope membranes, not in the stroma) [Arabidopsis thaliana]; cytosol [Arachis hypogaea]; endoplasmic reticulum [Spinacia oleracea, Glycine max, Umbelopsis ramanniana, Ricinus communis, Mus musculus, Brassica napus, Cuphea sp.]; membrane [Rattus norvegicus, Zea mays, Acinetobacter calcoaceticus, Carthamus tinctorius, Nicotiana tabacum]; microsome [Rattus norvegicus, Carthamus tinctorius, Ricinus communis, Brassica napus, Cuphea sp.]; oil body [Carthamus tinctorius, Umbelopsis ramanniana]; rough endoplasmic reticulum [Zea mays]; thylakoid membrane [Arabidopsis thaliana]
Source tissue: cotyledon [Glycine max]; endosperm [Ricinus communis]; fruit [Olea europaea]; intestine [Rattus norvegicus]; leaf [Spinacia oleracea, Arabidopsis thaliana, Nicotiana tabacum]; liver [Rattus norvegicus]; seed [Ricinus communis, Cuphea sp.]; seed (developing) [Glycine max]; seed (maturing) [Carthamus tinctorius]; seed (developing oilseed) [Brassica napus]
Variants: a recombinant acyl-CoA binding protein increased the activity of Arabidopsis thaliana DGAT1 expressed in insect cell culture by up to 70%, overexpression of AtDGAT1 cDNA from Arabidopsis does not complement the knocked-out acyl-CoA:cholesterol acyltransferases, ACAT, EC 2.3.1.26, in a yeast double-mutant [Arabidopsis thaliana]
Subunits: trimer [Glycine max]
Cloning: DGAT1, a single copy gene, DNA and amino acid sequence determination and analysis, phylogenetic tree, functional overexpression in tobacco plants [Arabidopsis thaliana]; DGAT1, DNA and amino acid sequence determination and analysis [Arachis hypogaea, Olea europaea]; DGAT1, DNA and amino acid sequence determination and analysis, phylogenetic tree [Ricinus communis, Brassica napus, Nicotiana tabacum]; DGAT2, DNA and amino acid sequence determination and analysis, DGAT2 is a truncated enzyme version, phylogenetic tree [Brassica napus]; DNA and amino acid sequence determination and analysis [Acinetobacter calcoaceticus]; DNA and amino acid sequence determination and analysis, phylogenetic tree [Carthamus tinctorius]; DNA and amino acid sequence determination and analysis, phylogenetic tree, expression in insect cells [Mus musculus]
Purification: native enzyme from cotyledons to near homogeneity [Glycine max]; native enzyme from the oil body fraction to homogeneity [Umbelopsis ramanniana]; native intestinal enzyme [Rattus norvegicus]
Names used: DGAT [Rattus norvegicus, Spinacia oleracea, Zea mays, Glycine max, Acinetobacter calcoaceticus, Arachis hypogaea, Carthamus tinctorius, Umbelopsis ramanniana, Olea europaea, Ricinus communis, Mus musculus, Brassica napus, Cuphea sp., Arabidopsis thaliana, Nicotiana tabacum]; diacylglycerol acyltransferase [Rattus norvegicus, Spinacia oleracea, Zea mays, Glycine max, Acinetobacter calcoaceticus, Arachis hypogaea, Carthamus tinctorius, Umbelopsis ramanniana, Olea europaea, Ricinus communis, Mus musculus, Brassica napus, Cuphea sp., Arabidopsis thaliana, Nicotiana tabacum]

He, X.; Chen, G.Q.; Lin, J.T.; McKeon, T.A. Diacylglycerol acyltransferase activity and triacylglycerol synthesis in germinating castor seed cotyledons (2006), Lipids, 41, 281-285.
Organisms: Ricinus communis
Natural substrates and products: 1,2-diacylglycerol + acyl-CoA -> triacylglycerol + CoA; mechanism for the degradation of the DGAT protein, overview
Localisation: microsome
Source tissue: cotyledon (storage seed oil is mobilized into the cotyledons from endosperm); leaf; seed (germinating, enzyme expression throughout seed germination at levels considerably enhanced from that in the dormant seed, no expression in immature seed, expression profile, overview)
Purification: native enzyme partially by microsome preparation
Names used: DAG acyltransferase; DGAT; diacylglycerol acyltransferase

Sirakova, T.D.; Dubey, V.S.; Deb, C.; Daniel, J.; Korotkova, T.A.; Abomoelak, B.; Kolattukudy, P.E. Identification of a diacylglycerol acyltransferase gene involved in accumulation of triacylglycerol in Mycobacterium tuberculosis under stress (2006), Microbiology, 152, 2717-2725.
Organisms: Mycobacterium tuberculosis
Protein: strain ATCC 25618, gene tgs1 or Rv3130c
Substrates and products: diolein + hexacosanoyl-CoA -> ?; diolein + oleoyl-CoA -> triolein + CoA
Metals and ions: Mg2+
Activators (+): tgs transcript levels are upregulated under various stress culture conditions
Variants: disruption of gene tgs1, i.e. Rv3130c, leads to drastically reduced triacylglycerol accumulation
pH optimum: 6.5 (assay at)
Temperature optimum: 37 °C (assay at)
Cloning: gene tgs1, expressionin Escherichia coli, the recombinant enzyme prefers C26 : 0-CoA for triglycerol accumulation
Application: drug development (the enzyme is a possible target for antilatency drugs)
Names used: diacylglycerol acyltransferase

Kroon, J.T.; Wei, W.; Simon, W.J.; Slabas, A.R. Identification and functional expression of a type 2 acyl-CoA:diacylglycerol acyltransferase (DGAT2) in developing castor bean seeds which has high homology to the major triglyceride biosynthetic enzyme of fungi and animals (2006), Phytochemistry, 67, 2541-2549.
Organisms: Ricinus communis
Protein: cv. 99N89I, genes DGAT1 and DGAT2
Natural substrates and products: 1,2-diricinoleoyl-sn-glycerol + ricinoleoyl-CoA -> triricinolein + CoA; in castor bean DGAT2 is more likely to play a major role in seed triacylglycerol biosynthesis than DGAT1
Metals and ions: Mg2+
Specific activity: quantitative expression analysis of DGAT1 and DGAT2
Localisation: membrane; microsome
Source tissue: leaf (DGAT2 is 18fold more highly expressed in seeds than in leaves and shows temporal specific expression during seed development, while DGAT1 shows little dfference in expression in seeds versus leaves, overview); seed (DGAT2 is 18fold more highly expressed in seeds than in leaves and shows temporal specific expression during seed development, while DGAT1 shows little dfference in expression in seeds versus leaves, overview)
pH optimum: 7.5 (assay at)
Temperature optimum: 30 °C (assay at)
Cloning: gene DGAT1, DNA and amino acid sequence determination and analysis, expression analysis of DGAT1 and DGAT2, expression in Saccharomyces cerevisiae microsomes, phylogenetic analysis
Names used: DGAT; type 2 acyl-CoA:diacylglycerol acyltransferase

Shockey, J.M.; Gidda, S.K.; Chapital, D.C.; Kuan, J.C.; Dhanoa, P.K.; Bland, J.M.; Rothstein, S.J.; Mullen, R.T.; Dyer, J.M. Tung tree DGAT1 and DGAT2 have nonredundant functions in triacylglycerol biosynthesis and are localized to different subdomains of the endoplasmic reticulum (2006), Plant Cell, 18, 2294-2313.
Organisms: Vernicia fordii
Protein: DGAT2 (Q0QJH9), DGAT1 (Q0QJI1) (DGAT2 (Q0QJH9): DGAT2, genomic sequence; tung tree, DGAT2, single gene; DGAT1 (Q0QJI1): DGAT1, genomic sequence; tung tree, DGAT1 and DGAT2, both enzymes are encoded by single genes; DGAT1 (Q0QJI1): DGAT1, genomic sequence; tung tree, DGAT1, single gene)
Natural substrates and products: 1,2-diacylglycerol + acyl-CoA -> triacylglycerol + CoA (DGAT1 and DGAT2 are two unrelated enzymes that catalyze the committed step in triacylglycerol biosynthesis); 1,2-diacylglycerol + acyl-CoA -> triacylglycerol + CoA (DGAT1 catalyzes the committed step in triacylglycerol biosynthesis); 1,2-diacylglycerol + acyl-CoA -> triacylglycerol + CoA (DGAT2 catalyzes the committed step in triacylglycerol biosynthesis)
Substrates and products: 1,2-dilinolein + alpha-linolenoyl-CoA -> 1,2-dilinoleoyl-3-alpha-linolenoyl-sn-glycerol + CoA; 1,2-dilinolein + linoleoyl-CoA -> 1,2,3-trilinoleoyl-sn-glycerol + CoA; 1,2-dilinolein + oleoyl-CoA -> 1,2-dilinoleoyl-3-oleoyl-sn-glycerol + CoA; 1,2-dilinolein + palmitoyl-CoA -> 1,2-dilinoleoyl-3-palmitoyl-sn-glycerol + CoA; 1,2-dilinolenin + alpha-linolenoyl-CoA -> 1,2-dilinolenoyl-3-alpha-linolenoyl-sn-glycerol + CoA; 1,2-dilinolenin + linoleoyl-CoA -> 1,2-dilinolenoyl-3-linoleoyl-sn-glycerol + CoA; 1,2-dilinolenin + oleoyl-CoA -> 1,2-dilinolenoyl-3-oleoyl-sn-glycerol + CoA; 1,2-dilinolenin + palmitoyl-CoA -> 1,2-dilinolenoyl-3-palmitoyl-sn-glycerol + CoA; 1,2-diolein + alpha-linolenoyl-CoA -> 1,2-dioleoyl-3-alpha-linolenoyl-sn-glycerol + CoA; 1,2-diolein + linoleoyl-CoA -> 1,2-dioleoyl-3-linoleoyl-sn-glycerol + CoA; 1,2-diolein + oleoyl-CoA -> 1,2,3-trioleoyl-sn-glycerol + CoA; 1,2-diolein + palmitoyl-CoA -> 1,2-dioleoyl-3-palmitoyl-sn-glycerol + CoA
Localisation: endoplasmic reticulum membrane; endoplasmic reticulum membrane (DGAT1 and DGAT2 are located in different subdomains, but contain similar C-terminal ER retrieval motifs)
Source tissue: flower; leaf; DGAT1 is expressed at similar levels in various organs, overview; DGAT1 is expressed at similar levels in various organs, whereas DGAT2 is strongly induced in developing seeds at the onset of oil biosynthesis, overview; DGAT2 is strongly induced in developing seeds at the onset of oil biosynthesis, overview; seed (developing); seed (developing, high expression of DGAT2)
Cloning: expression of Myc-tagged DGAT1 and DGAT2 in Saccharomyces cerevisiae, co-expression with N- and C-terminally myc-tagged DGAT1 or DGAT2, and GFP-tagged DGAT2 in Nicotiana tabacum BY-2 cells in endoplasmic reticulum membranes oriented toward the cytosolic side; expression of Myc-tagged DGAT1 in Saccharomyces cerevisiae, co-expression with N- and C-terminally myc-tagged DGAT1; expression of Myc-tagged DGAT2 in Saccharomyces cerevisiae, co-expression with N- and C-terminally myc-tagged DGAT2, and GFP-tagged DGAT2 in Nicotiana tabacum BY-2 cells in endoplasmic reticulum membranes oriented toward the cytosolic side
Names used: DGAT; type 1 diacylglycerol acyltransferase; type 2 diacylglycerol acyltransferase

Saha, S.; Enugutti, B.; Rajakumari, S.; Rajasekharan, R. Cytosolic triacylglycerol biosynthetic pathway in oilseeds. Molecular cloning and expression of peanut cytosolic diacylglycerol acyltransferase (2006), Plant Physiol., 141, 1533-1543.
Organisms: Arachis hypogaea, Arachis hypogaea JL 24
Protein: DGAT3 (Q2KP14) [Arachis hypogaea, Arachis hypogaea JL 24]
Natural substrates and products: 1,2-diacylglycerol + acyl-CoA -> triacylglycerol + CoA (the enzyme catalyzes the final step in triacylglycerol biosynthesis that acylates diacylglycerol to triacylglycerols) [Arachis hypogaea, Arachis hypogaea JL 24]
Substrates and products: 1,2-dipalmitoyl-sn-glycerol + oleoyl-CoA -> 1,2-dipalmitoyl-3-oleoyl-sn-glycerol + CoA [Arachis hypogaea]; 1,2-dipalmitoyl-sn-glycerol + palmitoyl-CoA -> tripalmitin + CoA [Arachis hypogaea]; 1,2-dipalmitoyl-sn-glycerol + stearoyl-CoA -> 1,2-dipalmitoyl-3-stearoyl-sn-glycerol + CoA [Arachis hypogaea]; substrate specificity of native and recombinant enzyme, the native and the recombinant enzyme do not show wax ester synthase activity in contrast to other DGATs, no activity with hexadecanol, glycerol-3-phosphate, monoacylglycerol, lysophosphatidic acid, and lysophosphatidylcholine, oleoyl-CoA is the preferred acyl donor as compared to palmitoyl- and stearoyl-CoAs [Arachis hypogaea, Arachis hypogaea JL 24]
Metals and ions: Mg2+ [Arachis hypogaea]
Specific activity: substrate specificity of native and recombinant enzyme [Arachis hypogaea]; 0.0071 µmol/min/mg (purified native enzyme) [Arachis hypogaea]
Localisation: cytosol [Arachis hypogaea]
Source tissue: cotyledon (developing) [Arachis hypogaea]
Subunits: x * 41000, recombinant His-tagged enzyme, SDS-PAGE [Arachis hypogaea]
Molecular weight: 41000 Da (x * 41000, recombinant His-tagged enzyme, SDS-PAGE) [Arachis hypogaea]
pH optimum: 7.5 (assay at) [Arachis hypogaea]
Temperature optimum: 30 °C (assay at) [Arachis hypogaea]
Cloning: expression as His-tagged enzyme in Escherichia coli strain BL21 (DE3), phylogenetic analysis [Arachis hypogaea]
Purification: native enzyme 1724fold from developing cotyldons by hydrophobic interaction and adsorption chromatography, followed by gel filtration and heparin affinity chromatography to homogeneity [Arachis hypogaea]
Names used: acyl-CoA:diacylglycerol acyltransferase [Arachis hypogaea]; DGAT [Arachis hypogaea]; diacylglycerol acyltransferase [Arachis hypogaea]

Chung, M.Y.; Rho, M.C.; Lee, S.W.; Park, H.R.; Kim, K.; Lee, I.A.; Kim, D.H.; Jeune, K.H.; Lee, H.S.; Kim, Y.K. Inhibition of diacylglycerol acyltransferase by betulinic acid from Alnus hirsuta (2006), Planta Med., 72, 267-269.
Organisms: Homo sapiens, Rattus norvegicus
Protein: male sprague-dawley rats [Rattus norvegicus]
Natural substrates and products: 1,2-dioleoylglycerol + oleoyl-CoA -> triolein + CoA [Rattus norvegicus]
Metals and ions: Mg2+ [Homo sapiens, Rattus norvegicus]
Inhibitors (-): betulinic acid (a lupane-type triterpenoid, isolated from methanolic extracts of Alnus hirsuta, inhibition of Hep-G2 cell triacyglycerol biosynthesis) [Homo sapiens]; betulinic acid (a lupane-type triterpenoid, isolated from methanolic extracts of Alnus hirsuta, noncompetitive inhibition, IC50: 0.0096 mM) [Rattus norvegicus]; kuraridin (IC50: 0.0098 mM) [Rattus norvegicus]; oleate (noncompetitive inhibition, IC50: 0.0545 mM) [Homo sapiens]; oleoyl-CoA (substrate inhibition) [Rattus norvegicus]
Ki: 0.0081 mM for oleoyl-CoA [Rattus norvegicus]
IC50: 0.0096 mM for betulinic acid (a lupane-type triterpenoid, isolated from methanolic extracts of Alnus hirsuta, noncompetitive inhibition, IC50: 0.0096 mM) [Rattus norvegicus]; 0.0098 mM for kuraridin (IC50: 0.0098 mM) [Rattus norvegicus]; 0.0545 mM for oleate (noncompetitive inhibition, IC50: 0.0545 mM) [Homo sapiens]
KM: 0.0133 mM for oleoyl-CoA [Rattus norvegicus]
Localisation: microsome [Rattus norvegicus]
Source tissue: Hep-G2 cell [Homo sapiens]; liver [Rattus norvegicus]
Temperature optimum: 37 °C (assay at) [Homo sapiens, Rattus norvegicus]
Names used: DGAT [Homo sapiens, Rattus norvegicus]; diacylglycerol acyltransferase [Homo sapiens, Rattus norvegicus]

Wang, H.W.; Zhang, J.S.; Gai, J.Y.; Chen, S.Y. Cloning and comparative analysis of the gene encoding diacylglycerol acyltransferase from wild type and cultivated soybean (2006), Theor. Appl. Genet., 112, 1086-1097.
Organisms: Glycine max
Protein: DGAT1A (Q5GKZ7) (cv. 8904)
Cloning: gene DGAT, genetic organization, DNA and amino acid sequence dteermination and analysis
Names used: DGAT; diacylglycerol acyltransferase

Ilaiyaraja, N.; Rajarani, A.P.; Santha, I.M. Cloning and characterization of diacylglycerol acyltransferase (DGAT) cDNA sequence from Brassica juncea cv. Pusa Bold (2008), Indian J. Biochem. Biophys., 45, 30-36.
Organisms: Brassica juncea
Protein: Q4U3T8, Q4U3T9
Source tissue: seed
Molecular weight: 56000-57000 Da
Cloning: gene is cloned
Names used: BjDGAT1; BjDGAT2; diacylglycerol acyltransferase 1

Xu, J.; Francis, T.; Mietkiewska, E.; Giblin, E.M.; Barton, D.L.; Zhang, Y.; Zhang, M.; Taylor, D.C. Cloning and characterization of an acyl-CoA-dependent diacylglycerol acyltransferase 1 (DGAT1) gene from Tropaeolum majus, and a study of the functional motifs of the DGAT protein using site-directed mutagenesis to modify enzyme activity and oil content (2008), Plant Biotechnol. J., 6, 799-818.
Organisms: Tropaeolum majus
Protein: Q8RX96
Substrates and products: recombinant TmDGAT1 protein is capable of utilizing a range of (14)C-labelled fatty acyl-CoA donors and diacylglycerol acceptors, and can synthesize (14)C-trierucin
Source tissue: seed (gene is expressed exclusively in developing seeds)
Variants: expression of recombinant TmDGAT1 in the yeast H1246MATalpha quadruple mutant (DGA1, LRO1, ARE1, ARE2) restores the capability of the mutant host to produce triacylglycerols; in plant transformation studies, seed-specific expression of TmDGAT1 is able to complement the low TAG/unusual fatty acid phenotype of the Arabidopsis AS11 (DGAT1) mutant; overexpression of TmDGAT1 in wild-type Arabidopsis and high-erucic-acid rapeseed (HEAR) and canola Brassica napus results in an increase in oil content (3.5%-10% on a dry weight basis, or a net increase of 11%-30%); site-directed mutagenesis is conducted on six putative functional regions/motifs of the TmDGAT1 enzyme. Mutagenesis of a serine residue in a putative SnRK1 target site results in a 38%-80% increase in DGAT1 activity, and over-expression of the mutated TmDGAT1 in Arabidopsis results in a 20%-50% increase in oil content on a per seed basis
Application: biotechnology (overexpression of mutated DGAT1 in Arabidopsis can be used to enhance oil content)
Names used: diacylglycerol acyltransferase 1; TmDGAT1